# IQUB
Organism: Homo sapiens
Identifier: Q8NA54
Protein name: IQ motif and ubiquitin-like domain-containing protein

Regulation collected from pathway and interaction resources:
1. FOXP3 (Forkhead box protein P3) regulates transcription of IQUB [HTRIdb; PMID 20554955]
2. Binding partners, no direction known: BLZF1 [HuRI, IntAct; PMID 25416956, 32296183]; KRTAP12-4 [HuRI, IntAct; PMID 25416956, 32296183]; MDFI [HPRD, HuRI, InnateDB, SPIKE; PMID 16189514]; SMN1 [HuRI, IntAct; PMID 32296183, 32814053]; TRIM23 [HuRI, InnateDB, IntAct; PMID 25416956, 31515488, 32296183]

Intercellular roles and location: intracellular